Glutamic Acid
Salmo salar, Comparative Toxicogenomics Database, MeSH D018698

Effects on cell and tissue processes:
- [Dichlorodiphenyl Dichloroethylene affects regulation of cellular amino acid metabolic process] which results in decreased abundance of Glutamic Acid, in Hepatocytes, Cells, Cultured (PMID 29148584)
